A KEGG ortholog group

## Pathways
- Efferocytosis (map04148)

## Diseases
- Cerebellar ataxia, mental retardation (MR), and dysequilibrium syndrome (CAMRQ) (H01204)

## Functional classification
- KEGG Orthology (KO) > Brite Hierarchies > Protein families: genetic information processing > Ribosome biogenesis
- Enzymes > 7. Translocases > 7.6  Catalysing the translocation of other compounds > 7.6.2  Linked to the hydrolysis of a nucleoside triphosphate > 7.6.2.1  P-type phospholipid transporter
- Ribosome biogenesis > Eukaryotic type > Pre-40S particles > Other pre-40S particles

This ortholog is phospholipid-transporting ATPase.
KEGG ortholog K14802
Symbol: DRS2, ATP8A
EC: 7.6.2.1

## Genes in model organisms
- Homo sapiens (human): ATP8A1, ATP8A2
- Mus musculus (house mouse): Atp8a1, Atp8a2
- Drosophila melanogaster (fruit fly): ATP8A
- Caenorhabditis elegans (nematode): tat-1
- Saccharomyces cerevisiae (budding yeast): DRS2
- Arabidopsis thaliana (thale cress): ALA3, ALA1
- Rattus norvegicus (rat): Atp8a1, Atp8a2
- Danio rerio (zebrafish): atp8a2, atp8a1
- Schizosaccharomyces pombe (fission yeast): SPOM_SPBC887.12
- Oryza sativa japonica (Japanese rice): 4324268, 4332708, 4332752, 4348609

## Cross-references
- GO: 0140326
- TC: 3.A.3.8

## References
- Ripmaster TL et al. DRS1 to DRS7, novel genes required for ribosome assembly and function in Saccharomyces cerevisiae. Mol Cell Biol 13:7901-12 (1993) PMID:8247005
- Paterson JK et al. Lipid specific activation of the murine P4-ATPase Atp8a1 (ATPase II). Biochemistry 45:5367-76 (2006) doi:10.1021/bi052359b
